Text mining of the figure suggests these Homo sapiens genes: MYD88, TLR1, TLR2, TLR6, TLR4, TLR5, TLR7, TLR8, TLR9, TLR3, IRAK4, TRAF6, IRAK1, TRAF3, TAB2, TAB1, IRF7, IRF5, TBK1, IRF3

Caption: TLRs pathway including targets and drugs that could be employed to inhibit it. (Left) Myd88-dependent signaling. (Right) Myd88-independent signaling.
Paper: Therapeutic Targeting of Signaling Pathways Related to Cancer Stemness. Asunción Espinosa-Sánchez, et al. Front Oncol. 2020;10:1533. PMC7479251, F7
Pathway figure: TLRs pathway including targets and drugs that could be employed to inhibit it
